Curated chemical-gene interactions, Comparative Toxicogenomics Database
Organism: Homo sapiens

The compound results in decreased activity of protein:
- ACHE (PMID 33844597)

Effects on cell and tissue processes:
- the compound results in increased regulation of heart rate, in Heart (PMID 10598606)

Compound: rapacuronium (MeSH C082938)
